A human disease entry

Genes:
- POLG (DNA polymerase gamma, catalytic subunit)

Name of this disease: Mitochondrial recessive ataxia syndrome
KEGG disease H01384
Category: Inherited metabolic disorder, Mitochondrial disease

Mitochondrial recessive ataxia syndrome (MIRAS) is the mitochondrial disease, that is caused by mutations of the POLG1 gene encoding the mitochondrial DNA polymerase gamma enzyme. MIRAS includes the sensory ataxia neuropathy dysarthria and ophthalmoplegia (SANDO) and Spinocerebellar ataxia with epilepsy (SCAE). MIRAS is a common cause of autosomal recessive juvenile- or adult-onset ataxia, at least in Scandinavia. Most cases of SANDO present with an initial stage of sensory neuropathy, a second stage of progressive external ophahlmoplegia and dysarthria, which is then followed by other symptoms, often with epilepsia or myoclonus.

Parent group:
- Mitochondrial disease

Subgroups:
- Sensory ataxic neuropathy, dysarthria, and ophthalmoparesis (SANDO)

Classification:
- Human diseases in ICD-11 classification > 05 Endocrine, nutritional or metabolic diseases > Metabolic disorders > Inborn errors of metabolism > 5C53  Inborn errors of energy metabolism

Cross-references:
- ICD-11: 5C53.21
- MeSH: C579922 C537583
- OMIM: 607459

References:
- Lamantea E et al. Mutations of mitochondrial DNA polymerase gammaA are a frequent cause of autosomal dominant or recessive progressive external ophthalmoplegia. Ann Neurol 52:211-9 (2002) doi:10.1002/ana.10278
- Weiss MD and Saneto RP. Sensory ataxic neuropathy with dysarthria and ophthalmoparesis (SANDO) in late life due to compound heterozygous POLG mutations. Muscle Nerve 41:882-5 (2010) doi:10.1002/mus.21636
- Gati I et al. Sensory ataxic neuropathy with dysarthria/dysphagia and ophthalmoplegia (SANDO). Two case reports. Acta Myol 30:188-90 (2011)
- Hakonen AH et al. Mitochondrial DNA polymerase W748S mutation: a common cause of autosomal recessive ataxia with ancient European origin. Am J Hum Genet 77:430-41 (2005) doi:10.1086/444548
